One subsystem of iAB_RBC_283, a genome-scale metabolic model of Homo sapiens: 17 reactions and 10 genes.

1. Glycerol-3-phosphate acyltransferase (C16:0)
   Glycerol 3-phosphate + Palmitoyl-CoA (n-C16:0CoA) -> Lysophosphatidic acid (homo sapiens, C16:0) + CoA  (cytosol)
   Genes: GPAM
   MetaNetX MNXR100402

2. 1-acylglycerol-3-phosphate O-acyltransferase 1 (C16:0, C16:0)
   Lysophosphatidic acid (homo sapiens, C16:0) + Palmitoyl-CoA (n-C16:0CoA) -> CoA + Phosphatidic acid (homo sapiens, C16:0, C16:0)  (cytosol)
   Genes: AGPAT3 or AGPAT5 or AGPAT3 or GPAT4 or AGPAT1 or AGPAT2 or AGPAT4
   MetaNetX MNXR95581

3. Phosphatidic acid phosphatase (C16:0, C16:0)
   H2O + Phosphatidic acid (homo sapiens, C16:0, C16:0) -> Diacylglycerol (homo sapiens, C16:0, C16:0) + Phosphate  (cytosol)
   Genes: PLPP2 or PLPP3 or PLPP1 or PLPP1
   MetaNetX MNXR103074

4. 1-acylglycerol-3-phosphate O-acyltransferase 1 (C16:0, C18:1)
   Lysophosphatidic acid (homo sapiens, C16:0) + Octadecenoyl-CoA (n-C18:1CoA) -> CoA + Phosphatidic acid (homo sapiens, C16:0, C18:1)  (cytosol)
   Genes: AGPAT3 or AGPAT5 or AGPAT3 or GPAT4 or AGPAT1 or AGPAT2 or AGPAT4
   MetaNetX MNXR95585

5. Phosphatidic acid phosphatase (C16:0, C18:1)
   H2O + Phosphatidic acid (homo sapiens, C16:0, C18:1) -> Diacylglycerol (homo sapiens, C16:0, C18:1) cytosol + Phosphate  (cytosol)
   Genes: PLPP2 or PLPP3 or PLPP1 or PLPP1
   MetaNetX MNXR103076

6. 1-acylglycerol-3-phosphate O-acyltransferase 1 (C16:0, C18:2)
   Lysophosphatidic acid (homo sapiens, C16:0) + Linoleic coenzyme A -> CoA + Phosphatidic acid (homo sapiens, C16:0, C18:2)  (cytosol)
   Genes: AGPAT3 or AGPAT5 or AGPAT3 or GPAT4 or AGPAT1 or AGPAT2 or AGPAT4
   MetaNetX MNXR95586

7. Phosphatidic acid phosphatase (C16:0, C18:2)
   H2O + Phosphatidic acid (homo sapiens, C16:0, C18:2) -> Diacylglycerol (homo sapiens, C16:0, C18:2) + Phosphate  (cytosol)
   Genes: PLPP2 or PLPP3 or PLPP1 or PLPP1
   MetaNetX MNXR103077

8. Glycerol-3-phosphate acyltransferase (C18:1)
   Glycerol 3-phosphate + Octadecenoyl-CoA (n-C18:1CoA) -> Lysophosphatidic acid (homo sapiens, C18:1) + CoA  (cytosol)
   Genes: GPAM
   MetaNetX MNXR100406

9. 1-acylglycerol-3-phosphate O-acyltransferase 1 (C18:1,C18:1)
   Lysophosphatidic acid (homo sapiens, C18:1) + Octadecenoyl-CoA (n-C18:1CoA) -> CoA + Phosphatidic acid (homo sapiens, C18:1, C18:1)  (cytosol)
   Genes: AGPAT3 or AGPAT5 or AGPAT3 or GPAT4 or AGPAT1 or AGPAT2 or AGPAT4
   MetaNetX MNXR95594

10. Phosphatidic acid phosphatase (C18:1,C18:1)
   H2O + Phosphatidic acid (homo sapiens, C18:1, C18:1) -> Diacylglycerol (homo sapiens, C18:1, C18:1) + Phosphate  (cytosol)
   Genes: PLPP2 or PLPP3 or PLPP1 or PLPP1
   MetaNetX MNXR103083

11. 1-acylglycerol-3-phosphate O-acyltransferase 1 (C18:1,C18:2)
   Lysophosphatidic acid (homo sapiens, C18:1) + Linoleic coenzyme A -> CoA + Phosphatidic acid (homo sapiens, C18:1, C18:2)  (cytosol)
   Genes: AGPAT3 or AGPAT5 or AGPAT3 or GPAT4 or AGPAT1 or AGPAT2 or AGPAT4
   MetaNetX MNXR95595

12. Phosphatidic acid phosphatase (C18:1,C18:2)
   H2O + Phosphatidic acid (homo sapiens, C18:1, C18:2) -> Diacylglycerol (homo sapiens, C18:1, C18:2) + Phosphate  (cytosol)
   Genes: PLPP2 or PLPP3 or PLPP1 or PLPP1
   MetaNetX MNXR103084

13. Glycerol-3-phosphate acyltransferase (C18:2)
   Glycerol 3-phosphate + Linoleic coenzyme A -> Lysophosphatidic acid (homo sapiens, C18:2) + CoA  (cytosol)
   Genes: GPAM
   MetaNetX MNXR100407

14. 1-acylglycerol-3-phosphate O-acyltransferase 1 (C18:2,C16:0)
   Lysophosphatidic acid (homo sapiens, C18:2) + Palmitoyl-CoA (n-C16:0CoA) -> CoA + Phosphatidic acid (homo sapiens, C18:2, C16:0)  (cytosol)
   Genes: AGPAT3 or AGPAT5 or AGPAT3 or GPAT4 or AGPAT1 or AGPAT2 or AGPAT4
   MetaNetX MNXR95597

15. Phosphatidic acid phosphatase (C18:2, C16:0)
   H2O + Phosphatidic acid (homo sapiens, C18:2, C16:0) -> Diacylglycerol (homo sapiens, C18:2, C16:0) + Phosphate  (cytosol)
   Genes: PLPP2 or PLPP3 or PLPP1 or PLPP1
   MetaNetX MNXR103086

16. 1-acylglycerol-3-phosphate O-acyltransferase 1 (C18:2,C18:1)
   Lysophosphatidic acid (homo sapiens, C18:2) + Octadecenoyl-CoA (n-C18:1CoA) -> CoA + Phosphatidic acid (homo sapiens, C18:2, C18:1)  (cytosol)
   Genes: AGPAT3 or AGPAT5 or AGPAT3 or GPAT4 or AGPAT1 or AGPAT2 or AGPAT4
   MetaNetX MNXR95598

17. Phosphatidic acid phosphatase (C18:2, C18:1)
   H2O + Phosphatidic acid (homo sapiens, C18:2, C18:1) -> Diacylglycerol (homo sapiens, C18:2, C18:1) + Phosphate  (cytosol)
   Genes: PLPP2 or PLPP3 or PLPP1 or PLPP1
   MetaNetX MNXR103087

Subsystem: Diacylglycerol Synthesis